An enzyme

## Reaction
  cyclic 2,3-bisphosphoglycerate + H2O = 2,3-diphosphoglycerate

## Reactions in KEGG
  Cyclic 2,3-bisphospho-D-glycerate + H2O <=> 2,3-Bisphosphoglycerate (R12749)

## Substrates
  cyclic 2,3-bisphosphoglycerate; H2O

## Products
  2,3-diphosphoglycerate

The enzyme described above: cyclic 2,3-diphosphoglycerate hydrolase
EC 3.1.4.61
Class: Hydrolases > Acting on ester bonds > Phosphoric-diester hydrolases
Systematic name: cyclic 2,3-diphosphoglycerate phosphohydrolyase

## Comment
  The enzyme degrades cyclic 2,3-bisphosphoglycerate, a thermoprotectant that is produced by certain archaeal genera. Two different enzymes that catalyse this activity, one soluble and one membrane-bound, have been characterized from the archaeon Methanothermobacter thermautotrophicus.

## History
  EC 3.1.4.61 created 2021

## References
  Sastry MV et al. Enzymatic degradation of cyclic 2,3-diphosphoglycerate to 2,3-diphosphoglycerate in Methanobacterium thermoautotrophicum. Biochemistry 31:2926-35 (1992) PMID:1550819
  Alebeek G JWM et al. Methanobacterium thermoautotrophicum (strain DeltaH) contains a membrane-bound cyclic 2,3-diphosphoglycerate hydrolase. Arch Microbiol 161:514-520 (1994)
